Pathway figure: Scaffold-dependent function of RIPK1 in experimental non-alcoholic steatohepatitis
Paper: The scaffold-dependent function of RIPK1 in experimental non-alcoholic steatohepatitis. Valeria Pistorio, et al. J Mol Med (Berl). 2022;100(7):1039-1042. PMC9213320, F1
Automatic matches of the figure's words to Homo sapiens gene names (unchecked): TRADD, TRAF2, RIPK1, TAB2, TAB3, CYLD, SHARPIN, FADD, CASP3, RIPK3, MLKL

Caption: The role of RIPK1 in TNF signaling pathway. RIPK1 is a key upstream regulator at the crossroads of inflammation and cell death regulating NF-κB signaling pathway, apoptosis, and necroptosis. The recognition of TNF-α by TNFR1 receptor triggers the rapid assembly of a multiprotein complex known as complex I, which consists of adaptor proteins (e.g., TRADD, FADD, TAB), ubiquitin ligases (e.g., TRAF2, LUBAC, cIAPs), and kinases (e.g., TAK and RIPK1) []. In complex I, RIPK1 is ubiquitylated by cIAP1/2 (K63 or K11) [] and LUBAC (M1 linked linear Poly-Ub), thereby serving as an enzymatically inactive scaffold for the recruitment of TAK1 and NEMO, the regulatory subunit of the IKK complex. TAK1 is essential for IKKβ phosphorylation that leads to the phosphorylation, ubiquitylation, and proteasomal degradation of the inhibitory protein IKBα, thereby allowing NF-κB to translocate to the nucleus and drive the transcription of pro-survival genes. When the cellular environment favors the transition from a state of inflammation to death, the deubiquitylation of RIPK1 by CYLD, and its release from complex I promotes the formation of complex IIa (), which ultimately results in caspase-8-dependent apoptosis. When caspases or cIAPs are inhibited, RIPK1 associates with RIPK3 to form the necrosome (complex IIb), which in turn recruits the pseudokinase MLKL. RIPK3-mediated phosphorylation of MLKL results in MLKL translocation to the plasma membrane and pore formation, causing membrane permeabilization and ultimately leading to necroptosis. cIAPs, cellular inhibitor of apoptosis proteins; CYLD, cylindromatosis; FADD, Fas associated death domain protein; IKK, IκB kinase; LUBAC, linear ubiquitin chain assembly complex; MLKL, mixed lineage kinase domain like pseudokinase; NEMO, NF-kappa-B essential modulator; RIPK, receptor-interacting serine/threonine-protein kinase; TAB, TAK1-binding protein; TAK1, transforming growth factor β-activated protein kinase 1; TRADD, tumor necrosis factor receptor type 1-associated DEATH domain protein; TRAF2, tumor necrosis factor receptor-associated factor 2
